Gnat2, Gnat1 mouse PMID:19815523
Organism: Mus musculus
Type: Gene Ontology causal activity model

Activities:
1. activity of Gnat1 [PMID 19815523]
   is causally upstream of or within retinal rod cell differentiation [PMID 19815523]

2. activity of Gnat2 [PMID 19815523]
   is causally upstream of or within retinal rod cell differentiation [PMID 19815523]

3. activity of Gnat1 [PMID 19815523]
   is causally upstream of or within retinal cone cell differentiation [PMID 19815523]

4. activity of Gnat2 [PMID 19815523]
   is causally upstream of or within retinal cone cell differentiation [PMID 19815523]

5. activity of Gnat1 [PMID 19815523]
   is causally upstream of or within detection of light stimulus [PMID 19815523]

6. activity of Gnat2 [PMID 19815523]
   is causally upstream of or within detection of light stimulus [PMID 19815523]

7. activity of Gnat1 [PMID 19815523]
   is causally upstream of or within response to light stimulus [PMID 19815523]

8. activity of Gnat2 [PMID 19815523]
   is causally upstream of or within response to light stimulus [PMID 19815523]
Other statements:
- Gnat1
- Gnat2
- detection of light stimulus
- molecular_function
- response to light stimulus
- retinal cone cell differentiation
- retinal rod cell differentiation

Gene products: Gnat1, Gnat2